Text mining of the figure suggests these Homo sapiens genes: BIN2, ARF6, ARF4

Caption: Regulation of RH development by various hormones and their crosstalk.BR positively regulates the expression of WER, GL2 (negative regulator of RH development) and inhibits BIN2, which is then unable to phosphorylate GL3/EGL3 and TTG1. Presence of BR promotes functional TF complex formation between TTG1, GL3/EGL3, and WER, promoting GL2 expression, leading to inhibition of the RH development pathway. CK induces TF ZFP5, which promotes the expression of CPC (positive regulator of RH development), leading to the formation of functional TF complex of TTG1, GL3/EGL3, and CPC. The complex inhibits the expression of GL2, thus causing activation of the RH development pathway. The presence of auxin liberates the ARFs from AUX/IAAs. The ARFs show different specificity to RH development. ARF4-11 inhibits, whereas ARF6 promotes, the RH development pathway. ARF5 directly interacts with the promotor of RSL4, leading to RH development. Auxin also directly regulates the expression of RSL4 target gene ERU via ARF7/ARF19. JA positively influences RH growth via ET signalling. Solid black arrows indicate confirmed pathways.
Paper: Understanding the Intricate Web of Phytohormone Signalling in Modulating Root System Architecture. Manvi Sharma, et al. Int J Mol Sci. 2021 Jun;22(11):5508. PMC8197090, F5
Pathway figure: Understanding the Intricate Web of Phytohormone Signalling in Modulating Root System Architecture
